Network diagram of the metabolic pathways regulated by XFZYD on d 3 and 21
Metabolomics Deciphers Potential Targets of Xuefu Zhuyu Decoction Against Traumatic Brain Injury in Rat. Teng Li, et al. Front Pharmacol. 2020;11:559618. PMC7546399, F9

The network diagram of the metabolic pathways regulated by XFZYD on d 3 and 21. The first and the second arrow in 3 d and 21 d denotes metabolite changes in CCI vs. sham and XFZYD vs. CCI, respectively. A square frame represents a metabolic pathway, a round rectangle frame represents biochemical factors that are common in two pathways. A solid arrow indicates molecular interaction between two chemicals, a dotted arrow indicates an indirect or unknown reaction. Purple words denote proteins predicted by STITCH.

Automatic matches of the figure's words to Homo sapiens gene names (unchecked): ARG1, NOS1, GABRA2, GAD1, GAD2
